ZNF662 (Homo sapiens): relations recorded in Comparative Toxicogenomics Database
Pathway Commons computed the links between genes from records about chemicals. Many just mean that two genes share a chemical or a treatment in the cited papers.

ZNF662 has its expression controlled by DLGAP1-AS2 [PMID 33656867]; PINCR [PMID 33656867].
ZNF662 is affected by Arsenic [PMID 32525701]; CGP 52608 [PMID 28238834]; Lactic Acid [PMID 30851411]; O-methyleugenol [PMID 32234424]; all-trans-retinoic acid [PMID 33167477]; benzo[a]pyrene [PMID 27901495, 32234424]; bisphenol A [PMID 31601247]; fonofos [PMID 22847954]; hydroquinone [PMID 31256213]; ozone [PMID 35430440]; parathion [PMID 22847954]; terbufos [PMID 22847954].
ZNF662 is in a complex with RORA.